Summary of the processes thought to be involved in thoracic aortopathy development
Inherited Thoracic Aortic Disease. Alexander J. Fletcher, et al. Circulation. 2020 May 12;141(19):1570-1587. PMC7217141, F2

Summary of the processes thought to be involved in thoracic aortopathy development. The pathway affected as part of abnormal underlying processes in individual inherited thoracic aortopathies is highlighted. ECM indicates extracellular matrix; MMP, matrix metalloproteinase; nsHTAD, nonsyndromic heritable thoracic aneurysm and dissection; TGFβ, transforming growth factor-β; TIMP, tissue inhibitor of metalloproteinase; and VSMC, vascular smooth muscle cell.

Text mining of the figure suggests these Homo sapiens genes: FBN1, COL3A1, TIMP1, PRKG1, MYLK
